MNXR143015: Lanosterol ester yeast specific exchange

Reaction: Lanosterol ester (yeast specific) [side 1] = Lanosterol ester (yeast specific) [side 2]
Mass and charge balanced. Transport between compartments.
Compounds:
- Lanosterol ester (yeast specific) (MNXM147133; biggM:lanostest_SC)

The same reaction in each source database:
- BiGG EX_lanostest_SC_e (Lanosterol ester yeast specific exchange): Lanosterol ester  yeast specific C1697H2999O101 [model boundary] = Lanosterol ester  yeast specific C1697H2999O101 [extracellular]
